Reaction: p-cumic aldehyde:NAD+ oxidoreductase
KEGG reaction R05235

Equation
4-Isopropylbenzaldehyde + NAD+ + H2O <=> p-Cumate + NADH + H+

Compounds
  H2O (C00001, H2O)
  NAD+ (C00003, C21H28N7O14P2)
  NADH (C00004, C21H29N7O14P2)
  H+ (C00080, H)
  4-Isopropylbenzaldehyde (C06577, C10H12O)
  p-Cumate (C06578, C10H12O2)

Substrate-product pairs
  NAD+ / NADH (RC00001)
  4-Isopropylbenzaldehyde / p-Cumate (RC00075)

Pathways
  Xylene degradation (map00622)
  Metabolic pathways (map01100)
  Microbial metabolism in diverse environments (map01120)
  Degradation of aromatic compounds (map01220)

Modules
  Cymene degradation, p-cymene => p-cumate (M00419)

Enzymes
  aryl-aldehyde dehydrogenase (EC 1.2.1.29)

Orthologs
  p-cumic aldehyde dehydrogenase (cymC, K10618)
